Relations of Homo sapiens LINC01142 in Comparative Toxicogenomics Database, through Pathway Commons

LINC01142 is affected by benzo[a]pyrene [PMID 27901495]; propofol [PMID 35238236]; valproic acid [PMID 29154799].